Pathway figure: Immunosuppression in tumor immune microenvironment and its optimization from CAR-T cell therapy
Paper: Immunosuppression in tumor immune microenvironment and its optimization from CAR-T cell therapy. Zaoqu Liu, et al. Theranostics. 2022;12(14):6273-6290. PMC9475465, F3
Text mining of the figure suggests these Homo sapiens genes: AN, CXCR2, CXCR1

Caption: Gene modification strategies for CAR-T cells. A Targeting immune suppressive cells. CAR-T cells exhibit enhanced persistence and proliferation by targeting MDSCs or depleting Tregs. Likewise, repolarizing MDSCs and TAMs from an immunosuppressive to pro-inflammatory phenotype could boost the anti-tumor functions of CAR-T cells. B Targeting cytokines milieu. CAR-redirected T-cell engineered to release inducible IL-12 or IL-18 could eliminate the antigen-loss cancer cells, recruit immune cells and reinforce their functions, and sustain pro-inflammatory responses. An alternative strategy to counteract immunosuppressive TME is to generate an inverted cytokine receptor in which the IL-4 receptor exodomain was fused to the IL-7 receptor endodomain, which removes the side effects of the immunosuppressive cytokine IL-4. C Targeting chemokines milieu. CXCR1 or CXCR2-modified CARs remarkably favored T-cell migration and persistence in TME, leading to the induction of complete tumor regression and durable immunologic memory. IL-7 and CCR2b co-expressing CAR-T cells also boosted the self-survival and migration, increased IFN-γ, Gzms-B, and IL-2 expression, and inhibited tumor growth. D Targeting immune checkpoints. Blocking immune checkpoints sponsored CAR-T cell survival and function of killing tumor cells. Dominant-negative receptors (DNRs) could interfere with the PD-1/PD-L1 pathway, thereby restoring the cytotoxic and cytokine secretion functions of CAR-T cells.
